OAT (Homo sapiens): relations recorded in HumanCyc
These relations were computed from reaction records, so a cited paper may support only one of the underlying steps.

OAT catalyses a step that follows the step catalysed by ARG1 [PMID 2241902, 2515788, 6819292]; ARG2 [PMID 6819292, 9144563, 9514741, 11370664, 16128822]; DAO [PMID 6819292, 16616139]; GATM [PMID 3800397, 6819292]; HAO1 [PMID 6819292]; HAO2 [PMID 6819292]; IL4I1 [PMID 6819292].
OAT catalyses a step that precedes the step catalysed by ALDH4A1 [PMID 454616, 2088925, 3944130, 6819292, 8621661, 9514741 and 2 more]; GGT3P [PMID 6819292]; GGT5 [PMID 1676842, 2753893, 6819292]; GGT6 [PMID 6819292, 18357469]; GGT7 [PMID 6819292, 18357469]; IL4I1 [PMID 6819292].
OAT controls consumption of 2-oxo monocarboxylic acid [PMID 6819292]; L-ornithinium(1+) [PMID 6819292].
OAT controls production of L-glutamic 5-semialdehyde zwitterion [PMID 6819292]; proteinogenic amino acid [PMID 6819292].